Curated chemical-gene interactions, Comparative Toxicogenomics Database
Organism: organism not stated

Interactions in context:
- the compound binds to and results in increased activity of NOD1 protein (PMID 16299289)

Compound: heptanoyl-gamma-D-glutamyl-L-meso-diaminopimelyl-D-alanine (MeSH C039537)
